Kinetic measurements of one enzymatic reaction
Streptococcus pyogenes: streptopain (EC 3.4.22.10), speB (P0C0J0). Source: Substrate specificity of the streptococcal cysteine protease (PMID 11553627).
  - forward direction
  values for wildtype, pH 7.0: kcat/Km(2-Aminobenzoyl-AIKLG-3-nitrotyrosine) 2.9e+05 M^-1 s^-1

Reaction: 2-Aminobenzoyl-AIKLG-3-nitrotyrosine + H2O <-> 2-Aminobenzoyl-AIK + LG-3-nitrotyrosine (SABIO-RK)